Econazole
Homo sapiens, Comparative Toxicogenomics Database, MeSH D004464

Econazole results in decreased activity of protein:
- KCNA3, KCNH2 (PMID 21362439)
- CYP3A4 (PMID 15135088)

Econazole results in increased expression of mRNA:
- CYP3A4 (PMID 17998298)

Interactions in context:
- Econazole binds to and results in decreased activity of CYP2C9 protein (PMID 29621561)
- Econazole binds to and results in decreased activity of CYP2C9 protein alternative form (PMID 29621561)
- Econazole promotes the reaction [NR1I2 results in increased expression of CYP3A4 mRNA] (PMID 17998298)
- Econazole promotes the reaction [Rifampin results in increased expression of CYP3A4 mRNA] (PMID 17998298)
- CYP51A1 gene results in decreased susceptibility to Econazole (PMID 18694951)
- Econazole inhibits the reaction [GSTP1 protein results in increased metabolism of 1-chloro-2,4-dinitrobenzene-glutathione conjugate] (PMID 23769903)
- [Econazole results in decreased activity of KCNA3 protein] which results in decreased import of Thallium (PMID 21362439)
- [Econazole results in decreased activity of KCNH2 protein] which results in decreased import of Thallium (PMID 21362439)
- Econazole promotes the reaction [NR1I2 protein binds to NCOA1 protein] (PMID 17998298)
- Econazole binds to and results in increased activity of NR1I2 protein (PMID 17998298)
- Econazole inhibits the reaction [SLC22A2 protein results in increased uptake of 4-(4-dimethylaminostyryl)-1-methylpyridinium] (PMID 21599003)
- [Econazole results in decreased activity of TRPM2 protein] inhibits the reaction [Mustard Gas results in increased abundance of Calcium] (PMID 22036725)

Effects on cell and tissue processes:
- Econazole inhibits the reaction [Diosgenin affects calcium ion homeostasis], in Prostate, Cell Line, Tumor, Intracellular Space (PMID 31709706)
- Econazole inhibits the reaction [Gallic Acid affects calcium ion homeostasis], in Brain, Cell Line, Tumor (PMID 27060209)
- Econazole inhibits the reaction [Timolol results in increased calcium ion import], in Prostate, Cell Line, Tumor (PMID 30394170)
- Econazole inhibits the reaction [Amitriptyline affects cellular calcium ion homeostasis], in Bone and Bones, Cell Line, Tumor (PMID 29233021)
- Econazole inhibits the reaction [[cyfluthrin affects cellular calcium ion homeostasis] which results in increased abundance of Calcium], in Bone and Bones, Cell Line, Tumor (PMID 32314600)
- [Econazole co-treated with coumarin] results in decreased cellular metabolic process, in Hep G2 Cells (PMID 35354423)
- Econazole results in decreased cellular metabolic process, in Hep G2 Cells (PMID 35354423)
- [Rifampin co-treated with coumarin co-treated with Econazole] results in decreased cellular metabolic process, in Hep G2 Cells (PMID 35354423)
- [Rifampin co-treated with Econazole] results in decreased cellular metabolic process, in Hep G2 Cells (PMID 35354423)
- Econazole inhibits the reaction [2,5-dimethylphenol results in increased positive regulation of calcium ion transport into cytosol], in PC-3 Cells (PMID 27310574)
- CYP51A1 gene inhibits the reaction [Econazole results in decreased positive regulation of cell population proliferation] (PMID 18694951)
- Econazole inhibits the reaction [2,5-dimethylphenol results in increased positive regulation of release of sequestered calcium ion into cytosol], in PC-3 Cells (PMID 27310574)
